Pathway figure: Lactate effects on male germ cell function: lactate used as metabolic substrate by germ cells and oxidized into pyruvate which increase NADH, acts as a substrate for NOX4
Paper: MAPKs signaling is obligatory for male reproductive function in a development-specific manner. Lokesh Kumar, et al. Front Reprod Health. 2024;6(NA). PMC10885697, F3
Text mining of the figure suggests these Homo sapiens genes: CYBA, CYBB, DUOX1, DUOX2, NCF1, NCF2, NCF4, NOX1, NOX3, NOX4, NOX5, RAC1, DECR1, SLC16A1, MCAT, MCPH1, DYNC1H1, CHP1, PHB2, AKT1, AKT2, AKT3, CRK, MAPK14, MAPK1, AIMP2, GRAP2, AHSA1, POLDIP2, MAPK11, MAPK12, MAPK13, SLC16A7

Caption: Mechanism of lactate effects on male germ cell function: lactate used as metabolic substrate by germ cells and oxidized into pyruvate which increase NADH, acts as a substrate for NOX4. Reactive oxygen species produced in the NOX4 activity, may act as second messengers activates the p38MAPK, Akt and other MAPK signal transduction pathways regulates the gene expression. Created with BioRender.com (Accessed October 2023)
